3,5-dihydroxy-4'-methoxystilbene
Ovis aries, Comparative Toxicogenomics Database, MeSH C439024

3,5-dihydroxy-4'-methoxystilbene results in decreased activity of protein:
- PTGS1 (PMID 27159630)
